Organism: Methylobacterium radiotolerans (strain ATCC 27329 / DSM 1819 / JCM 2831 / NBRC 15690 / NCIMB 10815 / 0-1)

Sub-pathway: S-adenosyl-L-methionine from L-methionine
Step 1 of 1: S-adenosylmethionine synthase, gene metK (Mrad2831_4493), UniProt B1M4Z8, EC 2.5.1.6
  L-methionine + ATP + H2O = S-adenosyl-L-methionine + phosphate + diphosphate [RHEA:21080]
  Cofactors: Mg(2+), K(+)
  Location: Cytoplasm
  Evidence for the pathway: by sequence model

Pathway: S-adenosyl-L-methionine biosynthesis (amino-acid biosynthesis) in Methylobacterium radiotolerans (strain ATCC 27329 / DSM 1819 / JCM 2831 / NBRC 15690 / NCIMB 10815 / 0-1).
